Pathway figure: MIR22HG is involved in signaling pathways that affect cancer progression
Paper: Emerging impact of the long noncoding RNA MIR22HG on proliferation and apoptosis in multiple human cancers. Le Zhang, et al. J Exp Clin Cancer Res. 2020;39:271. PMC7712612, F3
Possible Homo sapiens genes, matched automatically to the figure's text: SMAD2, MIR22HG, SMAD4, SNAI1, CTNNB1, CCND1, CDH1, CDH2, STAT3, HEY1, NOTCH2
Possible Mus musculus genes, matched automatically to the figure's text: Smad2, Mir22hg, Smad4, Snai1, Ctnnb1, Ccnd1, Myc, Cdh1, Cdh2, Stat3, Hey1, Notch2

Caption: MIR22HG is involved in signaling pathways that affect cancer progression. a MIR22HG negatively regulates the Wnt/β-catenin signaling pathway by downregulating the expression of β-catenin, cyclin D1 and c-myc to inhibit cell proliferation and migration in CCA. b MIR22HG blocks the SMAD complex, preventing its binding to the promoter of SNAI1 and further suppressing the EMT signaling pathway. c MIR22HG inhibits the Notch signaling pathway by downregulating nuclear Notch2 and HEY1 expression in GC. d MIR22HG activates the STAT3 signaling pathway to promote the proliferation, migration and invasion of ESCA
